MIBiG BGC0002505: xenoacremone A

Organism: Xenoacremonium sp. BF-2018a (NCBI taxon 2480843)
Biosynthetic class: PKS; NRPS, Type I
Locus: MT876600.1, positions 1-25320. Evidence linking the locus to the compound: Heterologous expression; Knock-out studies
Annotation: completeness unknown, quality questionable.

Compounds
- xenoacremone A: SMILES C=C[C@@H]1C=C[C@@H]2[C@@H]3C[C@H](C)C[C@H](C)[C@H]3[C@H]3OC4=CC=C(C=C4)C[C@@]4(O)NC(=O)C(=C(O)[C@H]1[C@@H]23)[C@@H]4O; bioactivity: antitumor at 32.54 micromolar; database ids npatlas:NPA033154

Genes, in cluster order
- QOJ72659.1 (425 aa, - strand): XenA
- QOJ72660.1 (397 aa, + strand): XenB
- QOJ72661.1 (123 aa, - strand): XenC
- QOJ72662.1 (162 aa, + strand): XenD
- QOJ72663.1 (3999 aa, - strand): XenE. predicted role: biosynthetic; domain order PKS_KS(Iterative-KS) - PKS_AT - PKS_DH - cMT - PKS_KR - PKS_PP - Condensation_LCL - AMP-binding - PP-binding - TD
- QOJ72664.1 (435 aa, - strand): XenF
- QOJ72665.1 (370 aa, + strand): XenG. predicted role: biosynthetic, additional; domain order PKS_ER

References: PMID 34900544, doi:10.1016/j.apsb.2021.03.034